EC 4.1.1.103: gamma-resorcylate decarboxylase

Reaction catalysed:
- 2,6-dihydroxybenzoate + H(+) = resorcinol + CO2
Comments:
- The enzyme, characterized from several bacterial strains, is involved in the degradation of gamma-resorcylate.
- The reaction is reversible, but equilibrium greatly favors the decarboxylation reaction.
Class: Lyases (EC 4.-.-.-) > Carbon-carbon lyases (EC 4.1.-.-) > Carboxy-lyases (EC 4.1.1.-)
Rhea reactions: 2,6-dihydroxybenzoate + H(+) = resorcinol + CO2 (RHEA:49464)
Cofactors recorded on its proteins: Zn(2+) (3), Mn(2+) (1)
Pathways recorded on its proteins:
- Aromatic compound metabolism (4)

Swiss-Prot proteins (4 in 4 organisms):
- Agrobacterium radiobacter: rdc (Q60FX6)
- Polaromonas sp. (strain JS666 / ATCC BAA-500): Bpro_2061 (Q12BV1)
- Rhizobium sp. (strain MTP-10005): graF (Q60GU1)
- Rhodococcus jostii (strain RHA1): tsdA (Q0SFL6)
